Reaction: H2O + 7,8-Dihydroneopterin 3'-triphosphate <-> 2,5-Diamino-6-(5'-triphosphoryl-3',4'-trihydroxy-2'-oxopentyl)- amino-4-oxopyrimidine (SABIO-RK)